MBD5 (Homo sapiens): relations recorded in Comparative Toxicogenomics Database
Gene-to-gene relations here were derived automatically, often by joining two papers through a shared chemical. They need not mean that one gene acts on the other.

MBD5 has its expression controlled by NOG [PMID 27188386].
MBD5 is affected by (-)-demecolcine [PMID 23649840]; (-)-epigallocatechin 3-gallate [PMID 22079256]; 17beta-estradiol [PMID 31614463]; 5-aza-2'-deoxycytidine [PMID 17891453]; CGP 52608 [PMID 28238834]; Delta(9)-tetrahydrocannabinol [PMID 29691375]; FR900359 [PMID 37730182]; aristolochic acid A [PMID 33212167]; benzo[a]pyrene [PMID 19770486, 20106945, 21714911]; benzo[a]pyrene diol epoxide I [PMID 20382639]; bisphenol A [PMID 29275510, 30816183]; butanal [PMID 26079696]; caffeine [PMID 35688186]; cisplatin [PMID 27392435]; cyclosporin A [PMID 25562108, 27989131]; dorsomorphin [PMID 27188386]; doxorubicin [PMID 29803840]; entinostat [PMID 26272509, 27188386]; ethyl methanesulfonate [PMID 23649840]; hydrogen peroxide [PMID 18951874]; methyl methanesulfonate [PMID 23649840]; methylarsonous acid [PMID 23487506]; methylmercury chloride [PMID 28001369]; ozone [PMID 35430440]; paracetamol [PMID 22230336].
MBD5 is affected by potassium chromate [PMID 22079256]; propanal [PMID 26079696]; sunitinib [PMID 31533062]; trichostatin A [PMID 17891453, 26272509, 27188386]; urethane [PMID 28818685]; valproic acid [PMID 23179753, 25192806, 25979313, 26272509, 27188386, 28001369 and 2 more].
MBD5 is in a complex with RORA.